cinnamic acid
Azumapecten farreri, Comparative Toxicogenomics Database, MeSH C029010

Effects on cell and tissue processes:
- [sodium arsenate affects carboxylic acid metabolic process] which results in decreased abundance of cinnamic acid, in Gills (PMID 36459772)
